Reaction class: C8x-C8y:*-C1d:C8y+C8y-C8y+C8y
KEGG reaction class RC03346 (atom-type changes at the reaction centre, the different atoms and the matched atoms)

Substrate-product pairs
* 2-O,3-Dimethylflaviolin / 6-Linalyl-2-O,3-dimethylflaviolin

Reactions
* Geranyl diphosphate + 2-O,3-Dimethylflaviolin <=> Diphosphate + 6-Linalyl-2-O,3-dimethylflaviolin (R11086)
